Curated chemical-gene interactions, Comparative Toxicogenomics Database
Organism: organism not stated

The compound results in decreased activity of protein:
- EGF (PMID 23867902)
- PNLIP (PMID 12163669)

Interactions in context:
- the compound inhibits the reaction [EGF protein results in increased phosphorylation of and results in increased activity of EGFR protein] (PMID 23867902)
- the compound inhibits the reaction [EGF protein results in increased phosphorylation of MTOR protein] (PMID 23867902)

Compound: platycodin D (MeSH C108953)
